An enzyme

Name of this enzyme: Transferred to 1.14.19.67
EC 1.14.21.4
Class: Oxidoreductases > Acting on paired donors, with incorporation or reduction of molecular oxygen > With NADH or NADPH as one donor, and the other dehydrogenated

[Comment]
  Transferred entry: salutaridine synthase. Now EC 1.14.19.67, salutaridine synthase

[History]
  EC 1.14.21.4 created 2002, deleted 2018
